7-cyano-7-deazaguanine biosynthesis in Brucella abortus (strain S19)

Class: Purine metabolism

Member: 7-cyano-7-deazaguanine synthase, gene queC (BAbS19_I18510), UniProt B2S8M9, EC 6.3.4.20
  7-carboxy-7-carbaguanine + NH4(+) + 2 ATP => 7-cyano-7-carbaguanine + 2 AMP + 2 diphosphate + 2 H(+) [RHEA:27982]
  7-carboxy-7-carbaguanine + ATP + H(+) => 7-carboxyadenylyl-7-carbaguanine + diphosphate [RHEA:85175]
  7-carboxyadenylyl-7-carbaguanine + NH4(+) => 7-amido-7-carbaguanine + AMP + 2 H(+) [RHEA:85179]
  7-amido-7-carbaguanine + ATP => 7-iminomethyladenylyl-7-carbaguanine + diphosphate [RHEA:85183]
  7-iminomethyladenylyl-7-carbaguanine => 7-cyano-7-carbaguanine + AMP + H(+) [RHEA:85187]
  Cofactors: Zn(2+)
  Function: Catalyzes the ATP-dependent conversion of 7-carboxy-7-deazaguanine (CDG) to 7-cyano-7-deazaguanine (preQ(0)).
  Evidence for the pathway: by sequence model
